Curated chemical-gene interactions, Comparative Toxicogenomics Database
Organism: Homo sapiens

The compound binds to protein:
- ABCB7, ANXA4, ARHGAP6, AZI2, CAPZB, CCNI2, CD109, CD180, CD93, CDC20, COPA, DCAF4, DOT1L, ELAC1, ENPP7, FLRT3, FN1, HSPA5, HSPA9, IKBKB, IKZF4, IL17RE, IL31RA, LYPD3, MAP3K20, MYBPC1, PARP15, PLCE1, POSTN, PPRC1, PSD4, PSMD14, SCN5A, SKOR1, SLC38A10, TRPA1, USP3, ZNF256, ZNF836 (PMID 27129696)

The compound results in increased expression of mRNA:
- AKR1C2, CYP1A1, MAFF, MT2A, NQO1, TXN (PMID 20491607)

The compound results in increased phosphorylation of protein:
- MAPK1, MAPK3, MAPK8, MAPK9 (PMID 27129696)

The compound results in increased expression of protein:
- CD86 (PMID 19665512)
- PRKCB (PMID 31958493)

Interactions in context:
- the compound inhibits the reaction [Dinitrofluorobenzene results in increased phosphorylation of MAPK1 protein] (PMID 27129696)
- the compound inhibits the reaction [Lipopolysaccharides results in increased phosphorylation of MAPK1 protein] (PMID 27129696)
- the compound inhibits the reaction [Dinitrofluorobenzene results in increased phosphorylation of MAPK3 protein] (PMID 27129696)
- the compound inhibits the reaction [Lipopolysaccharides results in increased phosphorylation of MAPK3 protein] (PMID 27129696)
- the compound inhibits the reaction [Dinitrofluorobenzene results in increased phosphorylation of MAPK8 protein] (PMID 27129696)
- the compound inhibits the reaction [Lipopolysaccharides results in increased phosphorylation of MAPK8 protein] (PMID 27129696)
- the compound inhibits the reaction [Dinitrofluorobenzene results in increased phosphorylation of MAPK9 protein] (PMID 27129696)
- the compound inhibits the reaction [Lipopolysaccharides results in increased phosphorylation of MAPK9 protein] (PMID 27129696)
- SLC10A1 protein results in increased uptake of the compound (PMID 32209977)
- Taurocholic Acid promotes the reaction [SLC10A1 protein results in increased uptake of the compound] (PMID 32209977)

Effects on cell and tissue processes:
- [6-dehydrotestosterone binds to the compound] which results in increased positive regulation of cytosolic calcium ion concentration, in Epidermis, Melanocytes, Cells, Cultured (PMID 27226631)
- [6-dehydrotestosterone binds to the compound] which results in increased positive regulation of cytosolic calcium ion concentration, in Embryo, Mammalian, Kidney, Cell Line (PMID 27226631)
- the compound inhibits the reaction [Dinitrofluorobenzene results in increased positive regulation of p38MAPK cascade], in Dendritic Cells, Cell Line, Tumor (PMID 27129696)
- the compound results in increased positive regulation of p38MAPK cascade, in Dendritic Cells, Cell Line, Tumor (PMID 27129696)

Compound: Fluorescein-5-isothiocyanate (MeSH D016650)
